Paper: Mining and integration of pathway diagrams from imaging data. Sergey Kozhenkov, et al. Bioinformatics. 2012 Mar 1;28(5):739-742. PMC3289920
Candidate Homo sapiens genes, from OCR of the figure and alias matching: PRKCA, IKBKG, CXCL8, TBK1, AKT3, RPS6KA1, PLCD4, NFKB1, TNFAIP3, CNTN2, EIF2AK2, RELA, PRKCB, RRAD, NR2C2, RAN, TAB1, TAB2, RPS6KA5, AKT2, PRKCQ, ERC1, PRKCH, MALT1, ITCH, PRKCG, AKT1, CSNK2B, PRKCI, CYLD, PLCZ1, REL, NFKBIA, IKBKB, CARD11, MEMO1, PRKCD, PRKCE, PLCG1, CSNK2A1, CSNK2A2, CROT, PRKCZ, PRKD3, DCSTAMP, IKBKE, PLCE1, PLCB2, UNG, PLCG2, PLCD1, TRAF6, PLCB3, TRD, PLCD3, DLX4, UBE2N, PLCB1, SLC33A1, CHUK, PLCB4, BCL3
